AMACR (Homo sapiens): relations recorded in Comparative Toxicogenomics Database
Pathway Commons computed the links between genes from records about chemicals. Many just mean that two genes share a chemical or a treatment in the cited papers.

AMACR catalyses a step that follows the step catalysed by SLC22A6 [PMID 12388633, 17680641, 17684125]; SLC22A9 [PMID 12388633, 17680641, 17684125].
AMACR controls consumption of ibuprofen [PMID 17680641, 17684125].
AMACR has its expression controlled by NOG [PMID 27188386]; SOD2.
AMACR is affected by 1-methylphenanthrene [PMID 17690111]; 17beta-estradiol [PMID 20106945]; 17beta-hydroxy-5alpha-androstan-3-one [PMID 29581250]; Arsenic Trioxide [PMID 26705709]; N(alpha)-methyl-L-tryptophan [PMID 31054353]; N-acetyl-L-cysteine [PMID 18829485]; aflatoxin B1 [PMID 27153756]; all-trans-retinoic acid [PMID 33167477]; amphotericin B [PMID 28534445]; benzo[a]pyrene [PMID 17690111, 20106945, 21632981, 32234424]; benzo[a]pyrene diol epoxide I [PMID 19150397]; bicalutamide [PMID 15638997]; bisphenol A [PMID 25181051, 33221593, 36232920]; bisphenol F [PMID 31601247]; bleomycin A5 [PMID 21040473]; butanal [PMID 26079696]; calcitriol [PMID 21592394]; cisplatin [PMID 27392435]; cobalt dichloride [PMID 19376846]; copper(II) sulfate [PMID 19549813]; cyclosporin A [PMID 20106945, 23830897, 25562108]; dibenz[a,h]anthracene [PMID 17690111]; dibenzo[a,l]pyrene [PMID 17690111]; dorsomorphin [PMID 27188386]; fulvestrant [PMID 31601247].
AMACR is affected by isotretinoin [PMID 20436886]; mercury dichloride [PMID 27188386]; methotrexate [PMID 17400583]; methylmercury chloride [PMID 28001369]; pterostilbene [PMID 20152895]; quercetin [PMID 20596804]; sarin [PMID 19522546]; silibinin [PMID 25294820]; testosterone [PMID 21592394, 33359661]; trichostatin A [PMID 24935251]; valproic acid [PMID 25979313, 29501571].